NrdR regulon
Bifidobacterium gallicum DSM 20093, RegPrecise 3

Biological process: Deoxyribonucleotide biosynthesis
Effector: Deoxyribonucleotides
Regulator family: NrdR
Regulator locus tag: BIFGAL_00299
Regulog: NrdR - Bifidobacteriaceae
Regulator type: Transcription factor
Regulation mode: repressor
Size: 2 genes in 1 operons
Method: comparative genomics reconstruction; positions are relative to the first gene's start codon

Regulated operons:
- nrdD-nrdG. Sites: CCACCATATCTAGTCA at -144 (score 4.1); GAACTAGATATAGGGG at -113 (score 4.5). Genes: nrdD (BIFGAL_00567): Ribonucleotide reductase of class III (anaerobic), large subunit (EC 1.17.4.2); nrdG (BIFGAL_00566): Ribonucleotide reductase of class III (anaerobic), activating protein (EC 1.97.1.4).
